4-(trimethylamino)butanoate(in) = 4-(trimethylamino)butanoate(out)
Rhea reaction RHEA:32835

Left side:
- 4-(trimethylamino)butanoate [4-(trimethylammonio)butanoate] (inside): CHEBI:16244; formula C7H15NO2, charge 0; SMILES C[N+](C)(C)CCCC(=O)[O-]
Right side:
- 4-(trimethylamino)butanoate [4-(trimethylammonio)butanoate] (outside): CHEBI:16244; formula C7H15NO2, charge 0; SMILES C[N+](C)(C)CCCC(=O)[O-]
Reaction SMILES (left to right): C[N+](C)(C)CCCC(=O)[O-]>>C[N+](C)(C)CCCC(=O)[O-]
Status: approved, transport across a membrane, chemically balanced.
